L-leucine biosynthesis in Rhodococcus opacus (strain B4)

Class: Amino-acid biosynthesis

Sub-pathway: L-leucine from 3-methyl-2-oxobutanoate
Step 3 of 4: 3-isopropylmalate dehydrogenase, gene leuB (ROP_65430), UniProt C1B2M3, EC 1.1.1.85
  (2R,3S)-3-isopropylmalate + NAD(+) = 4-methyl-2-oxopentanoate + CO2 + NADH [RHEA:32271]
  Cofactors: Mg(2+), Mn(2+)
  Location: Cytoplasm
  Evidence for the pathway: by sequence model
